Target: IER5
Organism: Homo sapiens
Identifier: Q5VY09
Protein name: Immediate early response gene 5 protein

Regulation collected from pathway and interaction resources:
- AR (Androgen receptor) regulates transcription of IER5 [HTRIdb; PMID 20610535]
- E2F4 (Transcription factor E2F4) regulates transcription of IER5 [HTRIdb, PAZAR, ReMap, DoRothEA confidence B; PMID 17531812]
- FOXP3 (Forkhead box protein P3) regulates transcription of IER5 [HTRIdb; PMID 20554955]
- TP53 (Cellular tumor antigen p53) regulates transcription of IER5 [PAZAR, ReMap, DoRothEA confidence B; PMID 21394211]
- TP73 (Tumor protein p73) regulates transcription of IER5 [HTRIdb; PMID 21245298]
- TRIM28 (Transcription intermediary factor 1-beta) regulates transcription of IER5 [PAZAR; PMID 17542650]
- Transcription factors without a cited paper, each regulates transcription of IER5: ETS1 [PAZAR, ReMap, RegNetwork, TRED, DoRothEA confidence A]; JUN [ARACNe-GTEx, JASPAR, ReMap, RegNetwork, TRED, DoRothEA confidence A]

Intercellular roles and location: intracellular